Compound: p-Chloroacetoacetanilide
KEGG compound C14266
Also called: 4'-Chloroacetoacetanilide

## Properties
Formula: C10H10ClNO2
Exact mass: 211.04
Mol weight: 211.6449

## Cross-references
CAS: 101-92-8
PubChem: 17395266
ChEBI: 35090
NIKKAJI: J4.997B
